Organism: Xanthomonas campestris pv. campestris (strain B100)

Member: Bifunctional protein GlmU, gene glmU (xcc-b100_3790), UniProt B0RWB8, EC 2.7.7.23, 2.3.1.157
  alpha-D-glucosamine 1-phosphate + acetyl-CoA = N-acetyl-alpha-D-glucosamine 1-phosphate + CoA + H(+) [RHEA:13725]
  N-acetyl-alpha-D-glucosamine 1-phosphate + UTP + H(+) = UDP-N-acetyl-alpha-D-glucosamine + diphosphate [RHEA:13509]
  Cofactors: Mg(2+)
  Location: Cytoplasm
  Evidence for the pathway: by sequence model

Pathway: LPS lipid A biosynthesis (bacterial outer membrane biogenesis) in Xanthomonas campestris pv. campestris (strain B100).
